Reaction: diphosphate (MNXM11) + AMP (MNXM728294) + a 2,3,4-saturated fatty acyl-[acp] (MNXM739117) = ATP (MNXM3) + a soluble [acyl-carrier protein] (MNXM740695) + a 2,3,4-saturated fatty acid (MNXM89698)
Not balanced or not checked.
Compounds:
- diphosphate (MNXM11; chebi:33019), HO7P2, charge -3, SMILES [H]OP(=O)([O-])OP(=O)([O-])[O-]
- AMP (MNXM728294; chebi:456215), C10H12N5O7P, charge -2, SMILES NC1=NC=NC2=C1N=CN2[C@@H]1O[C@H](COP(=O)([O-])[O-])[C@@H](O)[C@H]1O
- a 2,3,4-saturated fatty acyl-[acp] (MNXM739117; metacycM:Saturated-Fatty-Acyl-ACPs), C18H30N3O9PS*3, charge -1, SMILES [*]CCCC(=O)SCCNC(=O)CCNC(=O)[C@H](O)C(C)(C)COP(=O)([O-])OC[C@H](N[*])C([*])=O
- ATP (MNXM3; chebi:30616), C10H12N5O13P3, charge -4, SMILES NC1=NC=NC2=C1N=CN2[C@@H]1O[C@H](COP(=O)([O-])OP(=O)([O-])OP(=O)([O-])[O-])[C@@H](O)[C@H]1O
- a soluble [acyl-carrier protein] (MNXM740695; metacycM:ACP), C14H25N3O8PS*2, charge -1, SMILES [*]N[C@@H](COP(=O)([O-])OCC(C)(C)[C@@H](O)C(=O)NCCC(=O)NCCS)C([*])=O
- a 2,3,4-saturated fatty acid (MNXM89698; chebi:71627), C4H6O2*, charge -1, SMILES [*]CCCC(=O)[O-]

The same reaction in each source database:
- MetaCyc: ATP + a soluble [acyl-carrier protein] + a 2,3,4-saturated fatty acid => a 2,3,4-saturated fatty acyl-[acp] + AMP + diphosphate

Names: Long-chain-fatty-acid--acyl-carrier protein ligase
EC numbers: 6.2.1
Source identifiers: MetaCyc RXN0-5513
MetaNetX MNXR123274
